4-O-methyl-D-myo-inosose (cpd47894) in ModelSEED biochemistry

formula C7H12O6, charge 0, mass 192.168; SMILES CO[C@@H]1[C@@H](O)[C@@H](O)C(=O)[C@H](O)[C@H]1O; InChIKey YHDLYZATZKYYJQ-YPPKRKOXSA-N

MetaCyc CPD-22515

Formed in:
- NAD + 4-O-Methyl-myo-inositol <=> NADH + H+ + 4-O-methyl-D-myo-inosose (rxn59400)
- NADP + D-Pinitol <=> NADPH + H+ + 4-O-methyl-D-myo-inosose (rxn60524)